Organism: Homo sapiens
Source: DisGeNet, type

Members (8462):
- 2, A1BG, A2M, A2ML1, A4GALT, AAAS, AADAC, AADAT, AAGAB, AANAT, AARS1, AARS2, AASS, AATK, ABAT, ABCA1, ABCA10, ABCA12, ABCA13, ABCA3, ABCA4, ABCA5, ABCA6, ABCA7, ABCA8, ABCA9, ABCB1, ABCB10, ABCB11, ABCB4, ABCB5, ABCB6, ABCB7, ABCB8, ABCC1, ABCC2, ABCC3, ABCC4, ABCC5, ABCC6, ABCC8, ABCC9, ABCD1, ABCD2, ABCD3, ABCD4, ABCE1, ABCF1, ABCG1, ABCG2
- ABCG5, ABCG8, ABHD12, ABHD12B, ABHD5, ABI3, ABI3BP, ABL1, ABLIM1, ABLIM2, ABLIM3, ABO, ABR, ABRA, ABRAXAS1, ABT1, ABTB3, ACAA2, ACACA, ACACB, ACAD8, ACAD9, ACADL, ACADM, ACADS, ACADSB, ACADVL, ACAN, ACAP1, ACAT1, ACAT2, ACBD4, ACBD5, ACBD6, ACCS, ACD, ACE, ACE2, ACER3, ACHE, ACIN1, ACKR1, ACKR3, ACKR4, ACLY, ACO1, ACO2, ACOT1, ACOT2, ACOT6
- ACOT9, ACOX1, ACOX2, ACOXL, ACP1, ACP2, ACP3, ACP4, ACP5, ACRBP, ACSF3, ACSL1, ACSL4, ACSL5, ACSL6, ACSM1, ACSM3, ACTA1, ACTA2, ACTB, ACTC1, ACTG1, ACTG2, ACTL9, ACTN1, ACTN2, ACTN4, ACTR2, ACVR1, ACVR1C, ACVR2A, ACVR2B, ACVRL1, ACY1, ADA, ADA2, ADAM10, ADAM11, ADAM12, ADAM17, ADAM18, ADAM19, ADAM28, ADAM29, ADAM33, ADAM7, ADAM8, ADAM9, ADAMTS1, ADAMTS10
- ADAMTS12, ADAMTS13, ADAMTS15, ADAMTS17, ADAMTS18, ADAMTS19, ADAMTS2, ADAMTS20, ADAMTS3, ADAMTS7, ADAMTS8, ADAMTS9, ADAMTSL2, ADAMTSL3, ADAMTSL4, ADAR, ADARB1, ADARB2, ADAT3, ADCY1, ADCY10, ADCY2, ADCY3, ADCY5, ADCY6, ADCY7, ADCY8, ADCYAP1, ADCYAP1R1, ADD1, ADD2, ADD3, ADGRD2, ADGRE1, ADGRE2, ADGRF4, ADGRG1, ADGRG2, ADGRG6, ADGRL3, ADGRL4, ADGRV1, ADH1A, ADH1B, ADH1C, ADH4, ADH5, ADH6, ADH7, ADHFE1
- ADI1, ADIPOQ, ADIPOR1, ADIPOR2, ADK, ADM, ADM2, ADNP, ADNP2, ADORA1, ADORA2A, ADORA2B, ADORA3, ADRA1A, ADRA1B, ADRA2A, ADRA2B, ADRA2C, ADRB1, ADRB2, ADRB3, ADSL, ADSS1, ADSS2, ADTRP, AEBP1, AEN, AFF1, AFF2, AFF3, AFF4, AFG1L, AFG2A, AFG3L2, AFM, AFP, AGA, AGAP2, AGBL1, AGBL4, AGBL5, AGER, AGFG1, AGGF1, AGK, AGL, AGMO, AGO1, AGO2, AGPAT1
- AGPAT2, AGPAT3, AGPS, AGR2, AGRN, AGRP, AGT, AGTPBP1, AGTR1, AGTR2, AGXT, AGXT2, AHCY, AHCYL2, AHDC1, AHI1, AHI1-DT, AHNAK, AHR, AHSA2P, AHSG, AICDA, AIDA, AIF1, AIFM1, AIMP1, AIP, AIPL1, AIRE, AJUBA, AK1, AK2, AK4, AK5, AK9, AKAP1, AKAP10, AKAP12, AKAP13, AKAP3, AKAP5, AKAP6, AKAP7, AKAP8, AKAP9, AKR1A1, AKR1B1, AKR1B10, AKR1C1, AKR1C2
- AKR1C3, AKR1C4, AKR1D1, AKR1E2, AKT1, AKT1S1, AKT2, AKT3, AKTIP, ALAD, ALAS2, ALB, ALCAM, ALDH16A1, ALDH18A1, ALDH1A1, ALDH1A2, ALDH1A3, ALDH1B1, ALDH1L1, ALDH1L2, ALDH2, ALDH3A1, ALDH3A2, ALDH3B1, ALDH3B2, ALDH4A1, ALDH5A1, ALDH6A1, ALDH7A1, ALDH8A1, ALDOA, ALDOB, ALG1, ALG10, ALG11, ALG12, ALG13, ALG14, ALG2, ALG3, ALG6, ALG8, ALG9, ALK, ALKBH8, ALMS1, ALOX12, ALOX12B, ALOX15
- ALOX5, ALOX5AP, ALOXE3, ALPG, ALPK1, ALPK2, ALPK3, ALPL, ALS2, ALS2CL, ALX1, ALX3, ALX4, ALYREF, AMACR, AMBN, AMBP, AMBRA1, AMDHD2, AMELX, AMELY, AMER1, AMER2, AMFR, AMMECR1, AMN, AMOT, AMPD1, AMPD2, AMPD3, AMT, AMTN, ANAPC1, ANAPC4, ANAPC5, ANG, ANGPT1, ANGPT2, ANGPTL3, ANGPTL4, ANGPTL6, ANK1, ANK2, ANK3, ANKEF1, ANKFY1, ANKH, ANKK1, ANKLE2, ANKRD1
- ANKRD11, ANKRD18A, ANKRD26, ANKRD29, ANKRD30A, ANKRD34A, ANKRD35, ANKRD55, ANKRD7, ANKRD9, ANKS1A, ANKS1B, ANKS3, ANKS6, ANLN, ANO10, ANO3, ANO4, ANO5, ANO6, ANOS1, ANP32A, ANPEP, ANTXR1, ANTXR2, ANXA1, ANXA10, ANXA11, ANXA2, ANXA2R, ANXA3, ANXA4, ANXA5, ANXA6, ANXA7, AOAH, AOC3, AOPEP, AOX1, AP1M1, AP1S1, AP1S2, AP1S3, AP2S1, AP3B1, AP3B2, AP3D1, AP3M1, AP3S1, AP3S2
- AP4B1, AP4E1, AP4M1, AP4S1, AP5M1, AP5Z1, APAF1, APBA2, APBB1IP, APBB2, APC, APC2, APCDD1, APCS, APEX1, APLP2, APMAP, APOA1, APOA2, APOA4, APOA5, APOB, APOBEC1, APOBEC3A, APOBEC3B, APOBEC3C, APOC1, APOC2, APOC3, APOC4, APOD, APOE, APOH, APOL1, APOL2, APOL4, APOL6, APP, APPL1, APPL2, APRT, APTX, AQP1, AQP2, AQP3, AQP4, AQP5, AQP6, AQP7, AQP8
- AQP9, AR, ARAF, ARAP3, ARC, ARCN1, AREG, ARF1, ARFGAP2, ARFGAP3, ARFGEF1, ARFGEF2, ARFRP1, ARG1, ARG2, ARHGAP1, ARHGAP11A, ARHGAP18, ARHGAP23, ARHGAP26, ARHGAP28, ARHGAP29, ARHGAP30, ARHGAP31, ARHGAP32, ARHGAP35, ARHGAP4, ARHGAP9, ARHGDIA, ARHGDIB, ARHGEF1, ARHGEF10, ARHGEF10L, ARHGEF11, ARHGEF18, ARHGEF38, ARHGEF4, ARHGEF5, ARHGEF6, ARHGEF9, ARID1A, ARID1B, ARID2, ARID4A, ARID4B, ARID5B, ARL11, ARL13B, ARL14EP, ARL2
- ARL2BP, ARL5B, ARL6, ARL6IP1, ARL6IP5, ARL8A, ARMC5, ARMC8, ARMC9, ARMCX1, ARMS2, ARNT, ARNT2, ARPC1B, ARPC2, ARRB1, ARRB2, ARRDC3, ARSA, ARSB, ARSI, ARSL, ARTN, ARV1, ARVCF, ARX, AS3MT, ASAH1, ASAP1, ASAP3, ASB10, ASB15, ASCC1, ASCC3, ASCL1, ASCL2, ASF1A, ASH1L, ASIC1, ASIP, ASL, ASMT, ASMTL, ASNS, ASPA, ASPG, ASPH, ASPM, ASPN, ASPSCR1
- ASRGL1, ASS1, ASTN1, ASTN2, ASXL1, ASXL2, ASXL3, ASZ1, ATAD1, ATAD3A, ATAD5, ATCAY, ATF1, ATF2, ATF3, ATF4, ATF5, ATF6, ATF7IP, ATG101, ATG16L1, ATG2B, ATG5, ATG7, ATIC, ATL1, ATL3, ATM, ATN1, ATOH1, ATOH7, ATOH8, ATOX1, ATP10D, ATP11A, ATP11C, ATP13A2, ATP13A3, ATP1A1, ATP1A2, ATP1A3, ATP1A4, ATP1B1, ATP1B2, ATP2A1, ATP2A2, ATP2A3, ATP2B1, ATP2B2, ATP2B3
- ATP2C1, ATP5F1A, ATP5F1B, ATP5F1D, ATP5F1E, ATP5PD, ATP6AP1, ATP6AP2, ATP6V0A2, ATP6V0A4, ATP6V0B, ATP6V0D2, ATP6V1A, ATP6V1B1, ATP6V1B2, ATP6V1D, ATP6V1E1, ATP7A, ATP7B, ATP8A2, ATP8B1, ATP9B, ATPAF1, ATPAF2, ATR, ATRIP, ATRN, ATRX, ATXN1, ATXN10, ATXN1L, ATXN2, ATXN3, ATXN7, ATXN8, ATXN8OS, AUH, AURKA, AURKB, AURKC, AUTS2, AVEN, AVL9, AVP, AVPI1, AVPR1A, AVPR1B, AVPR2, AXIN1, AXIN2
- AXL, AZGP1, B2M, B3GALNT2, B3GALT1, B3GALT6, B3GAT1, B3GAT2, B3GAT3, B3GLCT, B3GNT2, B3GNT9, B4GALNT1, B4GALNT2, B4GALT1, B4GALT4, B4GALT5, B4GALT7, B4GAT1, B9D1, B9D2, BAALC, BAAT, BABAM1, BACE1, BACH2, BAD, BAG1, BAG3, BAG5, BAIAP2L1, BAK1, BANF1, BANK1, BAP1, BARD1, BARX1, BASP1, BATF2, BATF3, BAX, BAZ1B, BAZ2A, BBC3, BBIP1, BBOF1, BBOX1, BBS1, BBS10, BBS12
- BBS2, BBS4, BBS5, BBS7, BBS9, BCAP31, BCAR1, BCAR3, BCAS1, BCAS2, BCAT1, BCAT2, BCHE, BCKDHA, BCKDHB, BCKDK, BCL10, BCL11A, BCL11B, BCL2, BCL2A1, BCL2L1, BCL2L11, BCL6, BCL7C, BCL9, BCLAF1, BCO1, BCOR, BCORL1, BCR, BCS1L, BDH1, BDKRB1, BDKRB2, BDNF, BDP1, BEAN1, BECN1, BEGAIN, BEND2, BEND7, BEST1, BEX4, BFSP1, BFSP2, BGLAP, BGN, BHLHA9, BHLHE40
- BHLHE41, BHMT, BHMT2, BICC1, BICD2, BID, BIK, BIN1, BIRC2, BIRC3, BIRC5, BIRC7, BLK, BLM, BLMH, BLNK, BLOC1S1, BLOC1S2, BLOC1S3, BLOC1S6, BLTP1, BLTP3A, BLTP3B, BLVRA, BLVRB, BMAL1, BMAL2, BMF, BMI1, BMP1, BMP15, BMP2, BMP2K, BMP4, BMP6, BMP7, BMPER, BMPR1A, BMPR1B, BMPR2, BMS1, BMX, BNC2, BNIP3, BOC, BOD1L1, BOLA3, BOLL, BOP1, BPGM
- BPIFA1, BPIFA2, BPIFB2, BPNT2, BPTF, BPY2, BRAF, BRAP, BRAT1, BRCA1, BRCA2, BRCC3, BRD1, BRD2, BRD3, BRD4, BRD8, BRD9, BRDT, BRF1, BRINP1, BRIP1, BRPF1, BRSK1, BRWD1, BRWD3, BSCL2, BSG, BSND, BST1, BTBD9, BTC, BTD, BTG1, BTG2, BTG3, BTK, BTNL2, BTRC, BUB1, BUB1B, BUB3, BZW1, BZW2, C11orf21, C11orf68, C12orf57, C12orf76, C19orf12, C19orf18
- C1D, C1GALT1C1, C1QA, C1QB, C1QBP, C1QC, C1QTNF3, C1QTNF5, C1QTNF6, C1R, C1S, C1orf87, C2, C2CD3, C2CD4A, C2CD4B, C2CD6, C2orf88, C3, C4A, C4B, C4BPA, C4BPB, C4orf50, C5, C5AR1, C5orf34, C5orf63, C6, C7, C8A, C8B, C8G, C8orf34, C9, C9orf72, CA1, CA12, CA2, CA3, CA4, CA5A, CA8, CA9, CABIN1, CABLES1, CABP2, CABP4, CABYR, CACNA1A
- CACNA1B, CACNA1C, CACNA1D, CACNA1F, CACNA1G, CACNA1H, CACNA1S, CACNA2D1, CACNA2D2, CACNA2D4, CACNB1, CACNB2, CACNB3, CACNB4, CACNG2, CACNG5, CACNG8, CACUL1, CAD, CADM1, CADPS2, CALB1, CALB2, CALCA, CALCOCO2, CALCR, CALCRL, CALD1, CALHM1, CALM1, CALM2, CALM3, CALML3, CALR, CALR3, CALY, CAMK1, CAMK1G, CAMK2A, CAMK2B, CAMK2D, CAMK4, CAMKK2, CAMKMT, CAMKV, CAMSAP1, CAMSAP2, CAMTA1, CANT1, CANX
- CAP1, CAPG, CAPN1, CAPN10, CAPN14, CAPN15, CAPN2, CAPN3, CAPN5, CAPN6, CAPNS1, CAPZA1, CAPZB, CARD11, CARD14, CARD18, CARD8, CARD9, CARM1, CARMIL3, CARS1, CARS2, CARTPT, CASC2, CASK, CASP1, CASP10, CASP12, CASP14, CASP2, CASP3, CASP4, CASP7, CASP8, CASP9, CASQ1, CASQ2, CASR, CAST, CASZ1, CAT, CATSPER1, CATSPER2, CATSPERE, CAV1, CAV2, CAV3, CAVIN1, CAVIN2, CBFA2T3
- CBFB, CBL, CBLB, CBLC, CBLIF, CBLN2, CBR1, CBS, CBX1, CBX2, CBX5, CBX7, CC2D1A, CC2D2A, CCAR1, CCBE1, CCDC126, CCDC134, CCDC137, CCDC141, CCDC174, CCDC22, CCDC28B, CCDC39, CCDC40, CCDC50, CCDC6, CCDC62, CCDC63, CCDC65, CCDC68, CCDC78, CCDC8, CCDC80, CCDC86, CCDC88A, CCDC88B, CCDC88C, CCDC91, CCDC92, CCDC93, CCDC9B, CCHCR1, CCK, CCKAR, CCKBR, CCL1, CCL11, CCL17, CCL18
- CCL19, CCL2, CCL20, CCL21, CCL22, CCL23, CCL24, CCL27, CCL3, CCL3L1, CCL4, CCL5, CCL7, CCL8, CCM2, CCN1, CCN2, CCN6, CCNA1, CCNA2, CCNB1, CCNB2, CCNB3, CCND1, CCND2, CCND3, CCNDBP1, CCNE1, CCNE2, CCNF, CCNG1, CCNH, CCNO, CCNQ, CCNY, CCR1, CCR10, CCR2, CCR3, CCR4, CCR5, CCR6, CCR7, CCR8, CCR9, CCRL2, CCS, CCSER1, CCT2, CCT3
- CCT5, CCT6B, CCT7, CD109, CD14, CD151, CD163, CD163L1, CD164, CD19, CD2, CD200R1, CD207, CD209, CD226, CD24, CD244, CD247, CD248, CD27, CD274, CD276, CD28, CD2AP, CD300E, CD320, CD33, CD34, CD36, CD38, CD3D, CD3E, CD3G, CD4, CD40, CD40LG, CD44, CD46, CD48, CD5, CD53, CD55, CD58, CD59, CD5L, CD6, CD63, CD68, CD69, CD7
- CD74, CD79A, CD79B, CD80, CD81, CD82, CD83, CD84, CD86, CD8A, CD8B, CD9, CD93, CD96, CD99, CDA, CDAN1, CDC14A, CDC25B, CDC25C, CDC27, CDC42, CDC42BPB, CDC42BPG, CDC42EP3, CDC42SE1, CDC42SE2, CDC45, CDC6, CDC73, CDCA7, CDCP1, CDH1, CDH10, CDH11, CDH12, CDH13, CDH15, CDH17, CDH18, CDH2, CDH20, CDH22, CDH23, CDH3, CDH5, CDH7, CDH8, CDH9, CDHR1
- CDHR3, CDIN1, CDK1, CDK12, CDK13, CDK14, CDK15, CDK16, CDK2, CDK20, CDK2AP2, CDK3, CDK4, CDK5, CDK5R1, CDK5RAP2, CDK6, CDK8, CDKAL1, CDKL2, CDKL5, CDKN1A, CDKN1B, CDKN1C, CDKN2A, CDKN2AIPNL, CDKN2B, CDKN2C, CDKN2D, CDKN3, CDNF, CDO1, CDON, CDS1, CDSN, CDT1, CDY1, CDY2A, CDYL, CEACAM1, CEACAM16, CEACAM21, CEACAM5, CEACAM6, CEBPA, CEBPB, CEBPD, CEBPE, CECR2, CEL
- CELA1, CELA3B, CELF2, CELSR1, CELSR2, CEMIP2, CENPE, CENPF, CENPH, CEP104, CEP120, CEP126, CEP135, CEP152, CEP164, CEP19, CEP290, CEP41, CEP55, CEP57, CEP63, CEP78, CEP83, CEP85L, CERK, CERKL, CERS1, CERS3, CERS6, CERT1, CES1, CES2, CES3, CETN1, CETP, CFAP298, CFAP337, CFAP410, CFAP418, CFAP45, CFAP52, CFAP53, CFAP65, CFAP77, CFB, CFC1, CFD, CFH, CFHR1, CFHR3
- CFHR4, CFHR5, CFI, CFL1, CFL2, CFLAR, CFP, CFTR, CGA, CGB8, CGNL1, CGREF1, CHADL, CHAMP1, CHAT, CHCHD10, CHCHD2, CHCHD3, CHD1, CHD1L, CHD2, CHD3, CHD4, CHD5, CHD6, CHD7, CHD8, CHEK1, CHEK2, CHFR, CHGA, CHGB, CHI3L1, CHIA, CHIT1, CHKA, CHKB, CHL1, CHM, CHMP1A, CHMP1B, CHMP2B, CHMP4B, CHMP4C, CHMP5, CHN1, CHN2, CHPT1, CHRDL1, CHRFAM7A
- CHRM1, CHRM2, CHRM3, CHRM4, CHRM5, CHRNA1, CHRNA2, CHRNA3, CHRNA4, CHRNA5, CHRNA6, CHRNA7, CHRNB1, CHRNB2, CHRNB3, CHRNB4, CHRND, CHRNE, CHRNG, CHST14, CHST15, CHST3, CHST6, CHST8, CHSY1, CHUK, CIB2, CIBAR2, CIC, CIDEA, CIDEC, CIITA, CILK1, CILP, CIMAP1B, CINP, CIRBP, CISD2, CISH, CIT, CITED2, CIZ1, CKAP2L, CKB, CKLF, CKM, CKS2, CLASRP, CLCA2, CLCA4
- CLCF1, CLCN1, CLCN2, CLCN3, CLCN4, CLCN5, CLCN7, CLCNKA, CLCNKB, CLDN1, CLDN10, CLDN11, CLDN14, CLDN16, CLDN19, CLDN2, CLDN3, CLDN4, CLDN5, CLDN7, CLDN9, CLEC10A, CLEC11A, CLEC12A, CLEC16A, CLEC4A, CLEC4E, CLEC4F, CLEC5A, CLEC7A, CLIC1, CLIC2, CLIC4, CLIC5, CLIP1, CLIP2, CLMP, CLN3, CLN5, CLN6, CLN8, CLNK, CLNS1A, CLOCK, CLP1, CLPB, CLPP, CLPTM1, CLPTM1L, CLRN1
- CLSPN, CLSTN2, CLSTN3, CLTB, CLTC, CLTCL1, CLU, CLUL1, CLVS2, CMA1, CMC2, CMIP, CMKLR1, CMTM2, CMTM3, CMTR2, CMYA5, CNBP, CNDP1, CNDP2, CNGA1, CNGA2, CNGA3, CNGB1, CNGB3, CNIH3, CNKSR1, CNKSR2, CNN2, CNN3, CNNM1, CNNM2, CNNM4, CNOT3, CNP, CNPPD1, CNPY2, CNPY3, CNPY4, CNR1, CNR2, CNTF, CNTN1, CNTN2, CNTN3, CNTN4, CNTN6, CNTNAP1, CNTNAP2, CNTROB
- COA3, COA5, COA6, COA7, COA8, COASY, COCH, COG1, COG2, COG3, COG4, COG5, COG6, COG7, COG8, COL10A1, COL11A1, COL11A2, COL12A1, COL13A1, COL14A1, COL15A1, COL17A1, COL18A1, COL19A1, COL1A1, COL1A2, COL21A1, COL22A1, COL25A1, COL27A1, COL28A1, COL2A1, COL3A1, COL4A1, COL4A2, COL4A3, COL4A4, COL4A5, COL4A6, COL5A1, COL5A2, COL5A3, COL6A1, COL6A2, COL6A3, COL7A1, COL8A2, COL9A1, COL9A2
- COL9A3, COLEC10, COLEC11, COLEC12, COLGALT2, COLQ, COMMD1, COMP, COMT, COPA, COPB2, COPG1, COPS2, COPS5, COPS6, COPS7A, COQ10A, COQ2, COQ4, COQ5, COQ6, COQ7, COQ8A, COQ8B, COQ9, CORIN, CORO1A, CORO1B, CORO1C, CORO2B, COTL1, COX10, COX14, COX15, COX17, COX20, COX4I2, COX5A, COX5B, COX6A1, COX6B1, COX7B, COX7C, COX8A, CP, CPA1, CPA6, CPAMD8, CPAP, CPB2
- CPE, CPEB1, CPED1, CPLANE1, CPLX1, CPLX2, CPM, CPN1, CPNE3, CPO, CPOX, CPQ, CPS1, CPSF1, CPSF3, CPT1A, CPT1B, CPT1C, CPT2, CR1, CR2, CRABP1, CRABP2, CRADD, CRB1, CRB2, CRBN, CREB1, CREB3L1, CREB3L2, CREB3L3, CREB3L4, CREBBP, CREG1, CRELD1, CREM, CRH, CRHBP, CRHR1, CRHR2, CRIM1, CRIPT, CRIPTO, CRISP3, CRISPLD2, CRK, CRKL, CRLF1, CRLF2, CRMP1
- CROT, CRP, CRPPA, CRTAP, CRTC1, CRX, CRY1, CRY2, CRYAA, CRYAB, CRYBA1, CRYBA2, CRYBA4, CRYBB1, CRYBB2, CRYBB3, CRYGA, CRYGB, CRYGC, CRYGD, CRYGS, CRYL1, CRYM, CRYZ, CS, CSAD, CSE1L, CSF1, CSF1R, CSF2, CSF2RA, CSF2RB, CSF3, CSF3R, CSGALNACT1, CSH1, CSK, CSMD1, CSMD2, CSMD3, CSN2, CSN3, CSNK1A1, CSNK1A1L, CSNK1D, CSNK1E, CSNK1G1, CSNK2A1, CSNK2A2, CSNK2A3
- CSNK2B, CSPG5, CSPP1, CSRNP1, CSRNP3, CSRP1, CSRP3, CST1, CST3, CST4, CST6, CST7, CST8, CSTA, CSTB, CTBP1, CTBP2, CTC1, CTCF, CTDP1, CTF1, CTH, CTHRC1, CTIF, CTLA4, CTNNA1, CTNNA2, CTNNA3, CTNNB1, CTNND1, CTNND2, CTNS, CTPS1, CTRB1, CTRB2, CTRC, CTRL, CTSA, CTSB, CTSC, CTSD, CTSE, CTSF, CTSH, CTSK, CTSL, CTSS, CTSZ, CTTN, CTTNBP2
- CTTNBP2NL, CTU1, CTU2, CTXN3, CUBN, CUL1, CUL3, CUL4A, CUL4B, CUL5, CUL7, CUTC, CUX1, CUX2, CWC27, CWF19L1, CWH43, CX3CL1, CX3CR1, CXADR, CXCL1, CXCL10, CXCL11, CXCL12, CXCL13, CXCL14, CXCL16, CXCL2, CXCL3, CXCL5, CXCL6, CXCL8, CXCL9, CXCR1, CXCR2, CXCR3, CXCR4, CXCR5, CYB5A, CYB5D2, CYB5R3, CYB5R4, CYBA, CYBB, CYC1, CYCS, CYFIP1, CYFIP2, CYGB, CYLD
- CYP11A1, CYP11B1, CYP11B2, CYP17A1, CYP19A1, CYP1A1, CYP1A2, CYP1B1, CYP21A2, CYP24A1, CYP26A1, CYP26B1, CYP26C1, CYP27A1, CYP27B1, CYP2A13, CYP2A6, CYP2B6, CYP2C18, CYP2C19, CYP2C8, CYP2C9, CYP2D6, CYP2E1, CYP2R1, CYP2S1, CYP2U1, CYP3A4, CYP3A43, CYP3A5, CYP46A1, CYP4B1, CYP4F22, CYP4V2, CYP51A1, CYP7A1, CYP7B1, CYP8B1, CYREN, CYRIA, CYRIB, CYSLTR1, CYSLTR2, CYSTM1, CYTL1, D2HGDH, DAAM2, DAB1, DAB2IP, DACT1
- DACT2, DACT3, DAG1, DAO, DAOA, DAP, DAP3, DAPK1, DAPK3, DAPP1, DARS1, DARS2, DAW1, DAXX, DAZ1, DAZ2, DAZ3, DAZ4, DAZAP1, DAZL, DBH, DBI, DBN1, DBNDD2, DBNL, DBP, DBR1, DBT, DBX1, DCAF17, DCAF6, DCAF7, DCAF8, DCANP1, DCBLD1, DCBLD2, DCC, DCD, DCDC2, DCHS1, DCLK1, DCLK3, DCLRE1C, DCN, DCPS, DCSTAMP, DCTN1, DCTN4, DCTN5, DCX
- DCXR, DDAH2, DDB1, DDB2, DDC, DDHD1, DDHD2, DDIT3, DDIT4, DDIT4L, DDO, DDOST, DDR1, DDR2, DDRGK1, DDX1, DDX10, DDX11, DDX18, DDX3X, DDX3Y, DDX5, DDX51, DDX54, DDX59, DDX6, DDX60, DEAF1, DECR1, DEF6, DEFA3, DEFA4, DEFA5, DEFA6, DEFB1, DEFB4A, DEGS1, DEK, DELEC1, DENND1B, DENND5A, DEPDC5, DEPDC7, DEPP1, DERL1, DES, DESI2, DGAT1, DGAT2, DGCR2
- DGCR6, DGCR8, DGKB, DGKE, DGKG, DGKH, DGKQ, DGKZ, DGUOK, DHCR24, DHCR7, DHDDS, DHDH, DHFR, DHH, DHODH, DHRS2, DHRS3, DHRS7, DHTKD1, DHX15, DHX30, DHX32, DIABLO, DIAPH1, DIAPH2, DIAPH2-AS1, DIAPH3, DICER1, DIO1, DIO2, DIO3, DIP2A, DIP2B, DIP2C, DIPK2A, DIPK2B, DIS3L2, DISC1, DISP1, DIXDC1, DKC1, DKK1, DKK2, DKK3, DKK4, DLAT, DLC1, DLD, DLEC1
- DLG1, DLG2, DLG3, DLG4, DLGAP1, DLGAP2, DLK1, DLL1, DLL3, DLL4, DLST, DLX1, DLX3, DLX4, DLX5, DLX6, DMBT1, DMD, DMGDH, DMKN, DMP1, DMPK, DMRT1, DMRTA1, DMXL1, DMXL2, DNA2, DNAAF1, DNAAF11, DNAAF19, DNAAF2, DNAAF3, DNAAF4, DNAAF5, DNAAF6, DNAH1, DNAH11, DNAH3, DNAH5, DNAH8, DNAH9, DNAI1, DNAI2, DNAI7, DNAJB1, DNAJB13, DNAJB2, DNAJB6, DNAJB9, DNAJC1
- DNAJC10, DNAJC12, DNAJC13, DNAJC15, DNAJC19, DNAJC21, DNAJC24, DNAJC3, DNAJC5, DNAJC6, DNAJC7, DNAL1, DNAL4, DNALI1, DNASE1, DNASE1L2, DNASE1L3, DNHD1, DNM1, DNM1L, DNM2, DNM3, DNMT1, DNMT3A, DNMT3B, DNMT3L, DOCK1, DOCK10, DOCK2, DOCK4, DOCK6, DOCK7, DOCK8, DOCK9, DOK1, DOK2, DOK3, DOK5, DOK7, DOLK, DONSON, DOP1A, DORIP1, DOT1L, DPAGT1, DPEP1, DPH1, DPM1, DPM2, DPM3
- DPP10, DPP4, DPP6, DPP7, DPP9, DPPA3, DPT, DPY19L2, DPYD, DPYS, DPYSL2, DRAM1, DRAM2, DRAP1, DRC1, DRD1, DRD2, DRD3, DRD4, DRD5, DROSHA, DRP2, DSC1, DSC2, DSC3, DSCAM, DSCAML1, DSE, DSEL, DSG1, DSG2, DSG4, DSP, DSPP, DST, DSTN, DSTYK, DTL, DTNA, DTNBP1, DTX1, DTX2, DTX3, DTX3L, DTX4, DUOX2, DUOXA2, DUS1L, DUSP1, DUSP16
- DUSP2, DUSP21, DUSP3, DUSP4, DUSP6, DUSP8, DUX4, DUX4L5, DVL1, DVL3, DYM, DYNC1H1, DYNC2H1, DYNC2I1, DYNC2I2, DYNC2LI1, DYNLL1, DYNLT2B, DYRK1A, DYRK1B, DYRK2, DYSF, DZIP1L, E2F1, EAF2, EARS2, EBF1, EBF3, EBI3, EBP, ECE1, ECEL1, ECHDC1, ECHS1, ECM1, ECM2, ECT2, ECT2L, EDA, EDA2R, EDAR, EDARADD, EDC3, EDEM1, EDEM2, EDIL3, EDN1, EDN3, EDNRA, EDNRB
- EDRF1, EED, EEF1A1, EEF1A2, EEF1B2, EEF2, EEF2K, EEFSEC, EEIG2, EFCAB11, EFCAB13, EFEMP1, EFEMP2, EFHC1, EFHD1, EFL1, EFNA1, EFNA4, EFNA5, EFNB1, EFNB2, EFS, EFTUD2, EGF, EGFR, EGLN1, EGLN2, EGLN3, EGR1, EGR2, EGR3, EGR4, EHBP1, EHD3, EHF, EHHADH, EHMT1, EHMT2, EI24, EID1, EIF1AD, EIF1AX, EIF2A, EIF2AK1, EIF2AK2, EIF2AK3, EIF2AK4, EIF2B1, EIF2B2, EIF2B3
- EIF2B4, EIF2B5, EIF2S1, EIF2S2, EIF2S3, EIF3A, EIF3B, EIF3E, EIF3G, EIF3H, EIF3I, EIF3M, EIF4A1, EIF4A2, EIF4A3, EIF4B, EIF4E, EIF4E3, EIF4EBP1, EIF4G1, EIF5, EIF5A, EIF6, EIPR1, ELAC2, ELANE, ELAPOR1, ELAVL1, ELAVL2, ELAVL3, ELF2, ELF3, ELF4, ELK3, ELMO1, ELMO2, ELMOD3, ELN, ELOA2, ELOC, ELOVL2, ELOVL4, ELOVL5, ELOVL6, ELP1, ELP2, ELP3, ELP4, EMB, EMC1
- EMD, EMG1, EMILIN1, EML1, EML2, EML4, EML5, EMP1, EMP2, EMP3, EMSY, EMX2, EN1, EN2, ENAH, ENAM, ENC1, ENG, ENO1, ENO2, ENO3, ENO4, ENOX2, ENPEP, ENPP1, ENPP2, ENPP5, ENSA, ENTPD1, ENTPD2, ENTPD4, ENTPD6, ENTREP3, EOGT, EOMES, EP300, EPAS1, EPB41, EPB41L1, EPB41L2, EPB41L3, EPB42, EPCAM, EPDR1, EPG5, EPHA1, EPHA10, EPHA2, EPHA3, EPHA4
- EPHA5, EPHA7, EPHA8, EPHB1, EPHB2, EPHB3, EPHB4, EPHB6, EPHX1, EPHX2, EPHX3, EPM2A, EPO, EPOR, EPPK1, EPRS1, EPS15L1, EPS8, EPS8L3, EPX, ERAL1, ERAP1, ERAP2, ERBB2, ERBB3, ERBB4, ERBIN, ERC1, ERCC1, ERCC2, ERCC3, ERCC4, ERCC5, ERCC6, ERCC6L, ERCC6L2, ERCC8, EREG, ERF, ERG, ERGIC3, ERI2, ERICH1, ERLEC1, ERLIN1, ERLIN2, ERMARD, ERN1, ERP29, ERP44
- ERRFI1, ERVK-18, ERVK-8, ERVW-1, ESAM, ESCO2, ESD, ESM1, ESPL1, ESPN, ESR1, ESR2, ESRRA, ESRRB, ESS2, ETAA1, ETFA, ETFB, ETFDH, ETHE1, ETNK1, ETNPPL, ETS1, ETS2, ETV1, ETV3, ETV4, ETV5, ETV6, EVC, EVC2, EVL, EWSR1, EXO1, EXOC3L1, EXOC4, EXOSC2, EXOSC3, EXOSC5, EXOSC8, EXPH5, EXT1, EXT2, EXTL1, EXTL3, EYA1, EYA4, EYS, EZH2, EZR
- F10, F11, F12, F13A1, F13B, F2, F2R, F2RL1, F2RL3, F3, F5, F7, F8, F9, FA2H, FAAH, FAAH2, FABP1, FABP2, FABP3, FABP4, FABP5, FABP7, FADD, FADS1, FADS2, FAF2, FAH, FAHD1, FAM107A, FAM110B, FAM111A, FAM111B, FAM131A, FAM136A, FAM13A, FAM161A, FAM167B, FAM168A, FAM180A, FAM184A, FAM184B, FAM20A, FAM20C, FAM210A, FAM217B, FAM234A, FAM3D, FAM43A, FAM53B
- FAM83F, FAM83G, FAM83H, FAM89A, FAN1, FANCA, FANCB, FANCC, FANCD2, FANCE, FANCF, FANCG, FANCI, FANCL, FANCM, FAR1, FARP1, FARP2, FARS2, FAS, FASLG, FASN, FASTK, FASTKD2, FASTKD3, FASTKD5, FAT1, FAT2, FAT3, FAT4, FATE1, FAXDC2, FBL, FBLN1, FBLN2, FBLN5, FBN1, FBN2, FBP1, FBXL19, FBXL2, FBXL21P, FBXL3, FBXL4, FBXO11, FBXO30, FBXO31, FBXO38, FBXO4, FBXO44
- FBXO45, FBXO6, FBXO7, FBXO8, FBXO9, FBXW7, FBXW8, FCER1A, FCER1G, FCER2, FCGBP, FCGR1A, FCGR2A, FCGR2B, FCGR2C, FCGR3A, FCGR3B, FCHO1, FCHO2, FCHSD2, FCMR, FCN1, FCN2, FCN3, FCRL3, FCRL5, FDFT1, FDPS, FDXR, FECH, FEM1C, FEN1, FER, FERD3L, FERMT1, FERMT2, FERMT3, FETUB, FEV, FEZ1, FEZ2, FEZF1, FGA, FGB, FGD1, FGD2, FGD4, FGD5, FGD6, FGF1
- FGF10, FGF12, FGF13, FGF14, FGF16, FGF17, FGF18, FGF19, FGF2, FGF20, FGF21, FGF23, FGF3, FGF4, FGF6, FGF7, FGF8, FGF9, FGFR1, FGFR2, FGFR3, FGFR4, FGFRL1, FGG, FGL2, FGR, FH, FHIP2A, FHIT, FHL1, FHL2, FHL5, FHOD3, FIBP, FIG4, FIGLA, FIGNL1, FILIP1, FIP1L1, FIS1, FJX1, FKBP10, FKBP11, FKBP14, FKBP15, FKBP1A, FKBP2, FKBP4, FKBP5, FKBPL
- FKRP, FKTN, FLACC1, FLAD1, FLCN, FLG, FLG2, FLI1, FLII, FLNA, FLNB, FLNC, FLOT1, FLRT3, FLT1, FLT3, FLT4, FLVCR1, FLVCR2, FMN2, FMNL1, FMO1, FMO2, FMO3, FMR1, FN1, FNDC3B, FNDC4, FOLH1, FOLR1, FOLR2, FOS, FOSB, FOSL2, FOXA1, FOXA2, FOXA3, FOXC1, FOXC2, FOXD3, FOXE1, FOXE3, FOXF1, FOXF2, FOXG1, FOXH1, FOXI1, FOXL2, FOXM1, FOXN1
- FOXO1, FOXO3, FOXP1, FOXP2, FOXP3, FOXP4, FOXQ1, FOXR2, FOXRED1, FPGS, FPGT, FPR2, FRAS1, FREM1, FREM2, FREM3, FRG1, FRMD3, FRMD4A, FRMD7, FRMPD1, FRMPD2, FRMPD4, FRRS1L, FRS2, FRY, FRZB, FSCB, FSCN2, FSD1, FSHB, FSHR, FST, FSTL1, FSTL5, FTCD, FTH1, FTL, FTO, FTSJ1, FUBP1, FUCA1, FURIN, FUS, FUT2, FUT7, FUT8, FUZ, FXN, FXR1
- FXYD1, FXYD2, FXYD3, FXYD5, FXYD6, FYB1, FYCO1, FYN, FZD2, FZD3, FZD4, FZD5, FZD6, FZD8, G0S2, G3BP2, G6PC1, G6PC3, G6PD, GAA, GAB1, GAB2, GABARAP, GABBR1, GABBR2, GABPA, GABPB1, GABRA1, GABRA2, GABRA3, GABRA4, GABRA5, GABRA6, GABRB1, GABRB2, GABRB3, GABRD, GABRG1, GABRG2, GABRG3, GABRP, GABRR1, GABRR2, GAD1, GAD2, GADD45A, GADD45B, GADL1, GAGE1, GAK

Category: disease (part 1 of 3)